MNXR172048: reaction in the MetaNetX namespace

Reaction: 4-Methylumbelliferyl-2-keto-3-deoxy-D-glycero-D-galacto-nononic acid + H2O = 4-methylumbelliferone + 2-keto-3-deoxy-D-glycero-D-galactononic acid
Not balanced or not checked.
Compounds:
- 4-Methylumbelliferyl-2-keto-3-deoxy-D-glycero-D-galacto-nononic acid (MNXM1099603; sabiorkM:29907)
- H2O (WATER; mnx:WATER), H2O, charge 0, SMILES [H]O[H]
- 4-methylumbelliferone (MNXM3866; chebi:17224), C10H8O3, charge 0, SMILES CC1=CC(=O)OC2=C1C=CC(O)=C2
- 2-keto-3-deoxy-D-glycero-D-galactononic acid (MNXM730859; biggM:kdn), C9H15O9, charge -1, SMILES O=C([O-])C(=O)C[C@H](O)[C@@H](O)[C@@H](O)[C@H](O)[C@@H](O)CO
EC numbers: 3.2.1

The same reaction in each source database:
- SABIO-RK 14143: H2O + 4-Methylumbelliferyl-2-keto-3-deoxy-D-glycero-D-galacto-nononic acid = 4-Methylumbelliferone + 2-Keto-3-deoxy-D-glycero-D-galacto-nononic acid
